MNXR187742: (2Z,6E)-hedycaryol synthase

Reaction: diphosphate (MNXM11) + (2Z,6E)-hedycaryol (MNXM818627) = (2E,6E)-farnesyl diphosphate (MNXM1363833) + H2O (WATER)
Mass and charge balanced.
Compounds:
- diphosphate (MNXM11; chebi:33019), HO7P2, charge -3, SMILES [H]OP(=O)([O-])OP(=O)([O-])[O-]
- (2Z,6E)-hedycaryol (MNXM818627; metacycM:CPD-20327), C15H26O, charge 0, SMILES C/C1=C/C[C@@H](C(C)(C)O)CC/C(C)=C/CC1
- (2E,6E)-farnesyl diphosphate (MNXM1363833; chebi:175763), C15H25O7P2, charge -3, SMILES CC(C)=CCC/C(C)=C/CC/C(C)=C/COP(=O)([O-])OP(=O)([O-])[O-]
- H2O (WATER; mnx:WATER), H2O, charge 0, SMILES [H]O[H]
EC numbers: 4.2.3.187 ((2Z,6E)-hedycaryol synthase)

The same reaction in each source database:
- MetaCyc RXN-18944: (2E,6E)-farnesyl diphosphate + H2O => (2Z,6E)-hedycaryol + diphosphate
- ModelSEED rxn47972: H2O + Farnesyldiphosphate = PPi + H+ + (-)-hedycaryol
